Impaired insulin signaling leads to Increase, Insulin resistance
Key event relationship 3179, AOP-Wiki
Upstream event: Impaired insulin signaling
Downstream event: Increase, Insulin resistance

Part of:
- ERa inactivation alters mitochondrial functions and insulin signalling in skeletal muscle and leads to insulin resistance and metabolic syndrome (AOP 497)